G alpha s GDP-GTP exchange signaling ( GPCR Adenosine A2A receptor signaling pathway )
Source: INOH, through Pathway Commons. Organism: Homo sapiens.
Genes (5): ADORA2A, GNAS, GNB3, GNB5, GNGT2
These relations were computed from reaction records, so a cited paper may support only one of the underlying steps. Where INOH names a whole class, such as kinases, every member is listed, tested or not.

Binary relations derived from the pathway's reactions:
- Found in complexes with one another: ADORA2A, GNAS, GNB3, GNGT2 [PMID 14734786, 25733868].
- Found in complexes with one another: ADORA2A, GNAS, GNB5, GNGT2 [PMID 14734786, 25733868].